EC 1.1.3.20: long-chain-alcohol oxidase (BRENDA) (part 1 of 2)
Synonyms: alcohol: O2 oxidoreductase, FAO, FAO1, Fao1p, FAOT, fatty alcohol oxidase, fatty alcohol:oxygen oxidoreductase, LCAO, LjFAO1 protein, long chain alcohol oxidase, long chain fatty acid oxidase, long chain fatty alcohol oxidase, long-chain fatty acid oxidase, long-chain fatty alcohol oxidase, oxidase, long-chain fatty alcohol, YALI0_B14014g
MetaCyc pathways: alkane oxidation

Protein in Candida tropicalis: studied in [Kemp 1988, Kemp 1990, Kemp 1991, Dickinson 1992]; multiple isoforms [Cheng 2005]; singe gene FAO [Goswami 2013]
Reaction and mechanism in Candida tropicalis: a long-chain alcohol + O2 = a long-chain aldehyde + H2O2 (2 long-chain alcohol + O2 = 2 long-chain aldehyde + 2 H2O2) [Kemp 1988, Kemp 1990, Kemp 1991, Dickinson 1992]; a long-chain alcohol + O2 = a long-chain aldehyde + H2O2 (ping-pong mechanism) [Dickinson 1992]
Natural substrates and products in Candida tropicalis: long-chain alcohol + O2 -> ? (reaction in n-alkane catabolism) [Kemp 1988]; long-chain alcohol + O2 -> ? (n-alkan-inducible enzyme) [Kemp 1988, Kemp 1990]; long-chain alcohol + O2 -> ? [Kemp 1991, Dickinson 1992]; the enzyme is a c-type haemoprotein and plays an important role in long chain fatty acid metabolism, different pathways of octadecane, hexadecane, oleic acid and palmitic acid utilization exist in the organism, overview [Cheng 2005]; long-chain alcohol + O2 -> long-chain aldehyde + H2O2 [Goswami 2013]
Substrates and products in Candida tropicalis: 1-tetradecanol + O2 -> tetradecanal + H2O2 [Kemp 1988]; 16-hydroxyhexadecanoic acid + O2 -> ? [Kemp 1988, Kemp 1991]; cis-11-hexadecenol + O2 -> cis-11-hexadecenal + H2O2 [Kemp 1988]; decanol + O2 -> decanal + H2O2 [Kemp 1988]; dodecanol + O2 -> dodecanal + H2O2 (i.e. lauryl alcohol, preferred substrate) [Kemp 1988, Kemp 1991, Dickinson 1992]; hexadecanol + O2 -> hexadecanal + H2O2 [Kemp 1988]; hexanol + O2 -> hexanal + H2O2 [Kemp 1988]; no substrates: dodecanal, omega-hydroxydodecanoate [Kemp 1988]; n-octanol + O2 -> n-octanal + H2O2 [Kemp 1988]; octadecanol + O2 -> octadecanal + H2O2 [Kemp 1988]; 1-eicosanol + O2 -> eicosanal + H2O2 [Kemp 1991]; 12-bromododecanol + O2 -> 12-bromodecanal + H2O2 (oxidation at 92% the rate of dodecanol oxidation) [Kemp 1991]; chrysanthemyl alcohol + O2 -> chrysanthenmyl aldehyde + H2O2 [Kemp 1991]; cis-11-eicosenol + O2 -> cis-11-eicosenal + H2O2 (oxidation at 1.9% the rate of dodecanol oxidation) [Kemp 1991]; farnesol + O2 -> farnesal + H2O2 [Kemp 1991]; hexadecanol + O2 -> hexadecanal + H2O2 (68% the rate of dodecanol oxidation) [Kemp 1991]; no substrate: geraniol, hexadecan-2-ol, dodecan-5-ol, 2-adamantol, 5-phenylpentan-1-ol, 4-cyclohexylbutan-1-ol, 1-adamantane ethanol [Kemp 1991]; 1-tetradecanol + O2 -> tetradecanal + H2O2 (75% the rate of dodecanol oxidation) [Dickinson 1992]; 12-hydroxydodecanoic acid + O2 -> ? (poor substrate) [Dickinson 1992]; 2-dodecanol + O2 -> ? [Dickinson 1992]; alpha,omega-alkanediols + O2 -> ? (from C10 to C16) [Dickinson 1992]; decanol + O2 -> decanal + H2O2 (oxidation at 70% the rate of dodecanol oxidation) [Dickinson 1992]; hexadecanol + O2 -> hexadecanal + H2O2 (19% the rate of dodecanol oxidation) [Dickinson 1992]; weak activity towards fatty aldehydes [Dickinson 1992]; no substrate: dodecan-4-ol, dodecan-5-ol [Dickinson 1992]; n-octanol + O2 -> n-octanal + H2O2 (oxidation at 34% the rate of dodecanol oxidation) [Dickinson 1992]; octadecanol + O2 -> octadecanal + H2O2 (oxidation at 12% the rate of dodecanol oxidation) [Dickinson 1992]; long-chain alcohol + O2 -> long-chain aldehyde + H2O2 (the enzyme oxidizes alcohol substrates with carbon chain length of usually above C6) [Goswami 2013]
Cofactors in Candida tropicalis: flavin (not FAD, FMN, riboflavin, different absorption and fluorescence emission spectra, flavin is probably covalently bound) [Dickinson 1992]; no cofactor: riboflavin, 2,6-dichlorophenolindophenol/phenazine methosulfate, potassium ferricyanide, cytochrome c, nitro blue tetrazolium, tetramethyl-p-phenylenediamine [Dickinson 1992]; flavin (enzyme-bound, dependent on) [Cheng 2005]; flavin (flavoenzyme) [Goswami 2013]
Activators (+) in Candida tropicalis: Detergents (e.g. cholate, activation, purified preparations do not need detergents for activation) [Dickinson 1992]
Inhibitors (-) in Candida tropicalis: no inhibitors: pyrazole, decanethiol, loss of enzyme activity under anaerobic conditions is reversible by introduction of oxygen [Kemp 1988]; light (enzyme from Yarrowia more sensitive to light than Candida tropicalis, inactivation diminished under anaerobic conditions, light of wavelength longer than 480 nm and shorter than 430 nm does not inactivate; photochemical inactivation at wavelength of 450 nm, i.e. blue-light region of the spectrum of visible light) [Kemp 1990]; O2 (together with light of 405 nm photochemical inactivation) [Kemp 1990]; light (complete inactivation, t1/2: 7 min; photochemical inactivation at wavelength of 450 nm, i.e. blue-light region of the spectrum of visible light) [Dickinson 1992]; light (LCAO activity from n-alkane-grown Candida tropicalis rapidly decreases on exposure to light. The rate of inactivation of the enzyme depends upon the intensity and wavelength of the incident light, but is diminished under anaerobic conditions) [Goswami 2013]
KM in Candida tropicalis: 0.008 mM for Dodecanol (aqueous phase) [Kemp 1991]; 40 mM for Dodecanol (octane/aqueous phase 99/1) [Kemp 1991]; 0.0015 mM for Tetradecanol [Dickinson 1992]; 0.005 mM for hexadecanol [Dickinson 1992]; 0.0061 mM for Dodecanol [Dickinson 1992]; 0.042 mM for Decanol [Dickinson 1992]; 0.061 mM for O2 [Dickinson 1992]; 1 mM for Octanol [Dickinson 1992]
Specific activity in Candida tropicalis: 0.034 µmol/min/mg (hexadecanol) [Kemp 1988]; 0.035 µmol/min/mg (16-hydroxy-hexadecanoate) [Kemp 1988]; 0.192 µmol/min/mg (cis-11-hexadecanol) [Kemp 1988]; 0.218 µmol/min/mg (dodecanol) [Kemp 1988]; 0.07 µmol/min/mg [Kemp 1990]; 0.22 µmol/min/mg (decanol, in aqueous phase) [Kemp 1991]; 30 µmol/min/mg [Dickinson 1992]
Localisation in Candida tropicalis: membrane [Kemp 1988, Kemp 1990, Kemp 1991, Dickinson 1992, Goswami 2013]; microsome [Kemp 1988, Kemp 1990, Dickinson 1992, Goswami 2013]; membrane (bound) [Cheng 2005]; glyoxysome [Goswami 2013]; mitochondrion [Goswami 2013]
Variants in Candida tropicalis: construction of a faot double knockout mutant, which shows no enzyme activity and is unable to grow on octadecane, but grows on oleic acid and hexadecane, overview [Cheng 2005]
Subunits in Candida tropicalis: dimer (2 * 70000, SDS-PAGE) [Dickinson 1992]; heterodimer [Goswami 2013]
Molecular weight in Candida tropicalis: 70000 Da (2 * 70000, SDS-PAGE) [Dickinson 1992]; 145000 Da (gel filtration) [Dickinson 1992]
pH optimum in Candida tropicalis: 9 (60% activity at pH 7.0) [Dickinson 1992]
pH range in Candida tropicalis: 6-9.5 (high activity) [Goswami 2013]
Temperature optimum in Candida tropicalis: 20 °C (higher conversions appear at lower temperatures due to an increased stability of the enzyme) [Kemp 1991]; 20-30 °C [Goswami 2013]
Temperature range in Candida tropicalis: 45 °C (active up to) [Goswami 2013]
pH stability in Candida tropicalis: 6 (inactivation after 3 min) [Dickinson 1992]; 7 (and below unstable) [Dickinson 1992]; 9 (at least 15 min stable) [Dickinson 1992]
Thermal stability in Candida tropicalis: 25 °C (inactivation overnight) [Dickinson 1992]
Stability in Candida tropicalis: lyophilization, membrane preparation stable to [Kemp 1991]; CHAPS, 0.5%, stabilizes during solubilization [Dickinson 1992]; cholate, 1%, solubilizes and stabilizes [Dickinson 1992]; phenylmethylsulfonyl fluoride stabilizes during purification and storage [Dickinson 1992]
Storage in Candida tropicalis: 0°C, in the dark stable [Kemp 1990]; 0°C, in the dark stable for at least 10 h [Dickinson 1992]
Oxidation stability in Candida tropicalis: oxygen together with light of 450 nm inactivates [Kemp 1990]
Organic solvents in Candida tropicalis: octane (enzyme stable in 99% octane/1% H2O) [Kemp 1991]
Cloning in Candida tropicalis: single gene FAO, DNA and amino acid sequence determination and analysis, sequence comparison [Goswami 2013]
Purification in Candida tropicalis: partial [Kemp 1990]
Names used in Candida tropicalis: FAO [Cheng 2005, Goswami 2013]; FAOT [Cheng 2005]; long-chain fatty alcohol oxidase [Cheng 2005]; alcohol: O2 oxidoreductase [Goswami 2013]; fatty alcohol oxidase [Goswami 2013]; LCAO [Goswami 2013]; long chain alcohol oxidase [Goswami 2013]

Protein in Simmondsia chinensis: studied in [Moreau 1981, Goswami 2013]; jojoba [Moreau 1979]
Reaction and mechanism in Simmondsia chinensis: a long-chain alcohol + O2 = a long-chain aldehyde + H2O2 (2 long-chain alcohol + O2 = 2 long-chain aldehyde + 2 H2O2) [Moreau 1979]
Natural substrates and products in Simmondsia chinensis: cis-11-eicosenol + O2 -> cis-11-eicosenal + H2O2 [Moreau 1981]; docosenol + O2 -> docosenal + H2O2 [Moreau 1981]; long-chain alcohol + O2 -> ? (reaction in wax ester catabolism in the storage wax bodies of jojoba plant during germination) [Moreau 1981, Moreau 1979]; long-chain alcohol + O2 -> ? (monounsaturated long-chain alcohols) [Moreau 1979]; long-chain alcohol + O2 -> long-chain aldehyde + H2O2 [Goswami 2013]
Substrates and products in Simmondsia chinensis: 1-tetradecanol + O2 -> tetradecanal + H2O2 (oxidation at 74% the rate of dodecanol oxidation) [Moreau 1981]; cis-11-eicosenol + O2 -> cis-11-eicosenal + H2O2 (oxidation at 19% the rate of dodecanol oxidation) [Moreau 1981]; decanol + O2 -> decanal + H2O2 (oxidation at 51% the rate of dodecanol oxidation) [Moreau 1981]; docosenol + O2 -> docosenal + H2O2 (oxidation at 13% the rate of dodecanol oxidation) [Moreau 1981]; dodecanol + O2 -> dodecanal + H2O2 (i.e. lauryl alcohol, preferred substrate) [Moreau 1981, Moreau 1979]; hexadecanol + O2 -> hexadecanal + H2O2 (i.e. palmityl or cetyl alcohol, oxidation at 26% the rate of dodecanol oxidation) [Moreau 1981]; no substrates: ethanol, palmitic acid [Moreau 1981, Moreau 1979]; octadecanol + O2 -> octadecanal + H2O2 (i.e. stearyl alcohol, oxidation at 16% the rate of dodecanol oxidation) [Moreau 1981]; 1-docosanol + O2 -> docosanal + H2O2 (i.e. behenyl alcohol, poor substrate) [Moreau 1979]; 1-eicosanol + O2 -> eicosanal + H2O2 (i.e. arachidyl alcohol, poor substrate) [Moreau 1979]; 1-tetradecanol + O2 -> tetradecanal + H2O2 [Moreau 1979]; cis-11-eicosenol + O2 -> cis-11-eicosenal + H2O2 (higher oxidation rate than saturated analog) [Moreau 1979]; decanol + O2 -> decanal + H2O2 [Moreau 1979]; docosenol + O2 -> docosenal + H2O2 (higher oxidation rate than saturated analog) [Moreau 1979]; hexadecanol + O2 -> hexadecanal + H2O2 [Moreau 1979]; octadecanol + O2 -> octadecanal + H2O2 [Moreau 1979]; long-chain alcohol + O2 -> long-chain aldehyde + H2O2 (the enzyme oxidizes alcohol substrates with carbon chain length of usually above C6) [Goswami 2013]
Cofactors in Simmondsia chinensis: NAD(P)+ [Moreau 1981]; flavin (flavoenzyme) [Goswami 2013]
Inhibitors (-) in Simmondsia chinensis: no inhibitor: cyanide [Moreau 1981, Moreau 1979]; p-chloromercuribenzoate (70% loss of activity at 0.1 mM, completely reversible with dithiothreitol) [Moreau 1979]; 4-chloromercuribenzoate [Goswami 2013]
KM in Simmondsia chinensis: 4 mM for Dodecanol [Moreau 1981]
Function in Simmondsia chinensis: metabolism (the cotyledons of Simmondsia chinensis containing FAO and fatty alcohol dehydrogenase also oxidize fatty alcohols formed from the hydrolysis of stored wax esters during germination) [Goswami 2013]
Localisation in Simmondsia chinensis: membrane [Moreau 1981, Moreau 1979, Goswami 2013]; oil body [Moreau 1981, Moreau 1979]; glyoxysome [Moreau 1979, Goswami 2013]; microsome [Goswami 2013]; mitochondrion [Goswami 2013]
Source tissue in Simmondsia chinensis: cotyledon [Goswami 2013]
pH optimum in Simmondsia chinensis: 9 [Moreau 1981]; 9 (1-dodecanol) [Moreau 1979]
pH range in Simmondsia chinensis: 6.6-9.3 (about half-maximal activity at pH 6.6 and 9.3) [Moreau 1979]; 6-9.5 (high activity) [Goswami 2013]
Temperature optimum in Simmondsia chinensis: 20-30 °C [Goswami 2013]
Temperature range in Simmondsia chinensis: 45 °C (active up to) [Goswami 2013]
Thermal stability in Simmondsia chinensis: 100 °C (boiling for 30 min inactivates the enzyme) [Moreau 1979]
Storage in Simmondsia chinensis: freezing overnight leads to 50% loss of activity [Moreau 1981, Moreau 1979]
Purification in Simmondsia chinensis: partial [Moreau 1981]
Names used in Simmondsia chinensis: alcohol: O2 oxidoreductase [Goswami 2013]; FAO [Goswami 2013]; fatty alcohol oxidase [Goswami 2013]; LCAO [Goswami 2013]; long chain alcohol oxidase [Goswami 2013]

Protein in Starmerella bombicola: syn. Torulopsis bombicola [Hommel 1990]; studied in [Goswami 2013]; A0A024FB95 [Takahashi 2016]; A0A024FB95 (cf. EC 1.1.3.13) [Takahashi 2019]
Reaction and mechanism in Starmerella bombicola: a long-chain alcohol + O2 = a long-chain aldehyde + H2O2 (2 long-chain alcohol + O2 = 2 long-chain aldehyde + 2 H2O2) [Hommel 1990]
Natural substrates and products in Starmerella bombicola: long-chain alcohol + O2 -> ? (constitutive enzyme, perhaps two enzymes) [Hommel 1990]; long-chain alcohol + O2 -> long-chain aldehyde + H2O2 [Goswami 2013]
Substrates and products in Starmerella bombicola: 1,10-decanediol + O2 -> ? [Hommel 1990]; 1,14-tetradecanediol + O2 -> ? [Hommel 1990]; 1-tetradecanol + O2 -> tetradecanal + H2O2 (i.e. myristyl alcohol, best substrate) [Hommel 1990]; 12-bromododecanol + O2 -> 12-bromodecanal + H2O2 (oxidation at the same rate as dodecanol) [Hommel 1990]; alpha,omega-alkanediols + O2 -> ? (from C10 to C16) [Hommel 1990]; decanol + O2 -> decanal + H2O2 (best substrate) [Hommel 1990]; dodecanol + O2 -> dodecanal + H2O2 [Hommel 1990]; hexadecanol + O2 -> hexadecanal + H2O2 [Hommel 1990]; no substrate: omega-hydroxy fatty acids [Hommel 1990]; perhaps two long-chain alcohol oxidases in Candida bombicola: the two best substrates are decanol and tetradecanol [Hommel 1990]; n-octanol + O2 -> n-octanal + H2O2 [Hommel 1990]; long-chain alcohol + O2 -> long-chain aldehyde + H2O2 (the enzyme oxidizes alcohol substrates with carbon chain length of usually above C6) [Goswami 2013]; 1-dodecanol + O2 -> dodecanal + H2O2 [Takahashi 2016]; the enzyme does not oxidize 2-alkanols [Takahashi 2016]; 1-tetradecanol + O2 -> tetradecanal + H2O2 [Takahashi 2019]; no substrates: 2-dodecanol, 2-tetradecanol, 7-tetradecanol, 2-hexadecanol or secondary alcohols [Takahashi 2019]
Cofactors in Starmerella bombicola: flavin (flavoenzyme) [Goswami 2013]
Specific activity in Starmerella bombicola: 0.042 µmol/min/mg (glucose grown, tetradecanol) [Hommel 1990]; 0.144 µmol/min/mg (n-hexane grown, tetradecanol) [Hommel 1990]
Function in Starmerella bombicola: physiological function (a FAO1 mutant is unable to grow with secondary alcohols, but has very low activity toward secondary alcohols. Alkyl polyglucosides hydroxylated at the omega position in the alkyl chain of the secondary alcohol are observed in the FAO1 mutant. In the double mutant of FAO1 and hydroxy fatty acid glycosyltransferase UGTA1, accumulation of 1,13-tetradecandiol and 2,13-tetradecandiol is observed. Hydroxylation occurs first at the omega and omega-1 positions in the secondary alcohol metabolism of Starmerella bombicola, followed by primary alcohol oxidation) [Takahashi 2019]
Localisation in Starmerella bombicola: membrane [Hommel 1990, Goswami 2013]; glyoxysome [Goswami 2013]; microsome [Goswami 2013]; mitochondrion [Goswami 2013]
Subunits in Starmerella bombicola: x * 75000, SDS-PAGE [Takahashi 2016]
Molecular weight in Starmerella bombicola: 75000 Da (x * 75000, SDS-PAGE) [Takahashi 2016]
pH optimum in Starmerella bombicola: 7.6-8.8 (decanol) [Hommel 1990]; 8.1-8.3 (tetradecanol) [Hommel 1990]
Temperature optimum in Starmerella bombicola: 30 °C [Hommel 1990]; 20-30 °C [Goswami 2013]
Temperature range in Starmerella bombicola: 18-35 °C (about 60% of maximal activity at 18°C and 35°C, decanol) [Hommel 1990]; 20-38 °C (about half-maximal activity at 20°C and 38°C, tetradecanol) [Hommel 1990]; 45 °C (active up to) [Goswami 2013]
pI in Starmerella bombicola: 6-9.5 (high activity) [Goswami 2013]; 8.5 (calculated from amino acid sequence) [Takahashi 2016]
Thermal stability in Starmerella bombicola: 25 °C (at least 15 min stable) [Hommel 1990]; 30 °C (rapid loss of activity) [Hommel 1990]; 37 °C (inactivation after 1 min) [Hommel 1990]
Cloning in Starmerella bombicola: expressed in Escherichia coli BL21(DE3) [Takahashi 2016]
Names used in Starmerella bombicola: alcohol: O2 oxidoreductase [Goswami 2013]; FAO [Goswami 2013]; fatty alcohol oxidase [Goswami 2013]; LCAO [Goswami 2013]; long chain alcohol oxidase [Goswami 2013]; FAO1 [Takahashi 2016, Takahashi 2019]

Protein in Tanacetum vulgare: studied in [Banthorpe 1976, Goswami 2013]
Reaction and mechanism in Tanacetum vulgare: a long-chain alcohol + O2 = a long-chain aldehyde + H2O2 (2 long-chain alcohol + O2 = 2 long-chain aldehyde + 2 H2O2) [Banthorpe 1976]
Natural substrates and products in Tanacetum vulgare: long-chain alcohol + O2 -> ? (substrates are primary alcohols with a chain-length of C6-C10) [Banthorpe 1976]; long-chain alcohol + O2 -> long-chain aldehyde + H2O2 [Goswami 2013]; the enzyme from Tanacetum vulgare oxidizes both the long chains of saturated and unsaturated alcohol substrates [Goswami 2013]
Substrates and products in Tanacetum vulgare: geraniol + O2 -> 3,7-dimethylocta-trans-2,6-dien-1-al + H2O2 (i.e. 3,7-dimethylocta-trans-2,6-dien-1-ol, better substrate than cis-isomer, the 2-ene-group enhances activity) [Banthorpe 1976]; hex-trans-2-ene-1-ol + O2 -> hex-trans-2-ene-1-al + H2O2 (preferred substrate, the 2-ene-group enhances activity) [Banthorpe 1976]; substrates are primary alcohols with a chain-length of C6-C10, optimal chain-length: C8-C10 [Banthorpe 1976]; no substrates for Tanacetum enzyme: secondary, tertiary alcohols and Tris [Banthorpe 1976]; n-octanol + O2 -> n-octanal + H2O2 [Banthorpe 1976]; terpenol + O2 -> ? (poor substrate) [Banthorpe 1976]; long-chain alcohol + O2 -> long-chain aldehyde + H2O2 (the enzyme oxidizes alcohol substrates with carbon chain length of usually above C6) [Goswami 2013]
Cofactors in Tanacetum vulgare: NAD(P)+ [Banthorpe 1976]; FAD, FMN [Banthorpe 1976]; flavin (flavoenzyme) [Goswami 2013]
Inhibitors (-) in Tanacetum vulgare: no inhibitor: cyanide; no inhibitors: iodoacetate, MnSO4, EDTA, p-hydroxymercuribenzoate, 2,2'-dipyridyl, 1,10-phenanthroline, 8-hydroxyquinoline, fluoride, azide [Banthorpe 1976]
KM in Tanacetum vulgare: 0.19 mM for Hex-trans-2-ene-1-ol [Banthorpe 1976]; 0.49 mM for n-Octanol (value above) [Banthorpe 1976]; 1.56 mM for geraniol [Banthorpe 1976]
Specific activity in Tanacetum vulgare: 2.6 µmol/min/mg [Banthorpe 1976]
Localisation in Tanacetum vulgare: glyoxysome [Goswami 2013]; membrane [Goswami 2013]; microsome [Goswami 2013]; mitochondrion [Goswami 2013]
Source tissue in Tanacetum vulgare: leaf [Banthorpe 1976]
Subunits in Tanacetum vulgare: dimer (1 * 94000 + 1 * 75000, SDS-PAGE) [Banthorpe 1976]; heterodimer [Goswami 2013]
Molecular weight in Tanacetum vulgare: 75000 Da (1 * 94000 + 1 * 75000, SDS-PAGE) [Banthorpe 1976]; 94000 Da (1 * 94000 + 1 * 75000, SDS-PAGE) [Banthorpe 1976]; 180000 Da (gel filtration) [Banthorpe 1976]
pH optimum in Tanacetum vulgare: 5.5-9 (plateau) [Banthorpe 1976]
pH range in Tanacetum vulgare: 4.8-10 (about half-maximal activity at pH 4.8 and 10.0) [Banthorpe 1976]; 6-9.5 (high activity) [Goswami 2013]
Temperature optimum in Tanacetum vulgare: 18-22 °C [Banthorpe 1976]; 20-30 °C [Goswami 2013]
Temperature range in Tanacetum vulgare: 45 °C (about 60% of maximal activity at 0°C and about 30% of maximal activity at 45°C) [Banthorpe 1976]; 45 °C (active up to) [Goswami 2013]
Stability in Tanacetum vulgare: prolonged dialysis against EDTA, stable to [Banthorpe 1976]
Organic solvents in Tanacetum vulgare: Acetone (stable to) [Banthorpe 1976]
Purification in Tanacetum vulgare: homogeneity [Banthorpe 1976]
Names used in Tanacetum vulgare: alcohol: O2 oxidoreductase [Goswami 2013]; FAO [Goswami 2013]; fatty alcohol oxidase [Goswami 2013]; LCAO [Goswami 2013]; long chain alcohol oxidase [Goswami 2013]

Protein in Lotus japonicus: ecotype Gifu B-129 [Zhao 2008]; gene LjFAO1 [Goswami 2013]
Natural substrates and products in Lotus japonicus: long-chain alcohol + O2 -> ? [Zhao 2008]; 1,16-hexadecandiol + O2 -> ? + H2O2 [Goswami 2013]; 1-dodecanol + O2 -> dodecanal + H2O2 [Goswami 2013]; 1-hexadecanol + O2 -> hexadecanal + H2O2 [Goswami 2013]; long-chain alcohol + O2 -> long-chain aldehyde + H2O2 [Goswami 2013]
Substrates and products in Lotus japonicus: 1,16-hexadecanediol + O2 -> ? (purified active LjFAO1 protein) [Zhao 2008]; 1-dodecanol + O2 -> dodecanal + H2O2 (purified active LjFAO1 protein) [Zhao 2008]; 1-hexadecanol + O2 -> hexadecanal + H2O2 (purified active LjFAO1 protein) [Zhao 2008]; long-chain alcohol + O2 -> long-chain aldehyde + H2O2 (the enzyme oxidizes alcohol substrates with carbon chain length of usually above C6) [Goswami 2013]
Cofactors in Lotus japonicus: flavin (flavoenzyme) [Goswami 2013]
KM in Lotus japonicus: 0.019 mM for 1,16-hexadecanediol (1 mM, purified active LjFAO1 protein, compared to substrate preferences with the AtFAO3 gene of Arabidopsis thaliana) [Zhao 2008]; 0.049 mM for 1-hexadecanol (1 mM, purified active LjFAO1 protein, compared to substrate preferences with the AtFAO3 gene of Arabidopsis thaliana) [Zhao 2008]; 0.059 mM for 1-Dodecanol (5 mM, purified active LjFAO1 protein, compared to substrate preferences with the AtFAO3 gene of Arabidopsis thaliana) [Zhao 2008]; 0.0194 mM for 1,16-hexadecandiol (pH and temperature not specified in the publication) [Goswami 2013]; 0.0409 mM for 1-hexadecanol (pH and temperature not specified in the publication) [Goswami 2013]; 0.0596 mM for 1-Dodecanol (pH and temperature not specified in the publication) [Goswami 2013]
Specific activity in Lotus japonicus: LjFAO1 gene identified, genomic structure and mRNA expression, cold stress profiling of LjFAO1 transcripts, overexpression of full-lenght and C-truncated cDNAs, full-length version but not C-truncated part of overexpressed LjFAO1-gene shows long-chain fatty alcohol oxidase activity, substrate specificites of purified protein shown [Zhao 2008]
Localisation in Lotus japonicus: glyoxysome [Goswami 2013]; membrane [Goswami 2013]; microsome [Goswami 2013]; mitochondrion [Goswami 2013]
Source tissue in Lotus japonicus: seedling (8-day-old seedlings, RT-PCR, whole plant expression shown, cold stress treatment of) [Zhao 2008]; silique (lowest mRNA expression in) [Zhao 2008]; gene FaO1 is expressed in the whole plant, with the highest expression level in the apex [Goswami 2013]
pH range in Lotus japonicus: 6-9.5 (high activity) [Goswami 2013]
Temperature optimum in Lotus japonicus: 20-30 °C [Goswami 2013]
Temperature range in Lotus japonicus: 45 °C (active up to) [Goswami 2013]
Cloning in Lotus japonicus: full length cDNA and C-terminal deleted protein overexpressed in Escherichia coli BL21(DE3), pET-28a and pGEM-T easy plasmids [Zhao 2008]; gene LjFAO1, DNA and amino acid sequence determination and analysis, expression in Escherichia coli [Goswami 2013]
Purification in Lotus japonicus: full length version of LjFAO1 protein, gel purification [Zhao 2008]
Names used in Lotus japonicus: LjFAO1 protein [Zhao 2008]; alcohol: O2 oxidoreductase [Goswami 2013]; FAO [Goswami 2013]; fatty alcohol oxidase [Goswami 2013]; LCAO [Goswami 2013]; long chain alcohol oxidase [Goswami 2013]

Protein in Yarrowia lipolytica: studied in [Kemp 1990, Il'chenko 1994, Goswami 2013, Gatter 2014]; YALI0_B14014g (Q6CEP8) [Iwama 2015]
Reaction and mechanism in Yarrowia lipolytica: a long-chain alcohol + O2 = a long-chain aldehyde + H2O2 (2 long-chain alcohol + O2 = 2 long-chain aldehyde + 2 H2O2) [Kemp 1990]
Natural substrates and products in Yarrowia lipolytica: long-chain alcohol + O2 -> ? (n-alkan-inducible enzyme) [Kemp 1990]; long-chain alcohol + O2 -> long-chain aldehyde + H2O2 [Goswami 2013]
Substrates and products in Yarrowia lipolytica: long-chain alcohol + O2 -> long-chain aldehyde + H2O2 (the enzyme oxidizes alcohol substrates with carbon chain length of usually above C6) [Goswami 2013]; dodecan-1-ol + O2 -> dodecanal + H2O2 [Gatter 2014]; glycerol + O2 -> ? [Gatter 2014]; 1-dodecanol + O2 -> dodecanal + H2O2 [Iwama 2015]; 1-tetradecanol + O2 -> tetradecanal + H2O2 [Iwama 2015]
Cofactors in Yarrowia lipolytica: flavin (flavoenzyme) [Goswami 2013]
Inhibitors (-) in Yarrowia lipolytica: light (enzyme from Yarrowia more sensitive to light than Candida tropicalis, inactivation diminished under anaerobic conditions, light of wavelength longer than 480 nm and shorter than 430 nm does not inactivate; photochemical inactivation at wavelength of 450 nm, i.e. blue-light region of the spectrum of visible light) [Kemp 1990]; O2 (together with light of 405 nm photochemical inactivation) [Kemp 1990]; light (LCAO activity from n-alkane-grown Yarrowia lipolytica rapidly decreases on exposure to light. The rate of inactivation of the enzyme depends upon the intensity and wavelength of the incident light, but is diminished under anaerobic conditions) [Goswami 2013]
Specific activity in Yarrowia lipolytica: 0.07 µmol/min/mg [Kemp 1990]; 0.0195 µmol/min/mg [Il'chenko 1994]
Function in Yarrowia lipolytica: metabolism (the enzyme is involved in omega-oxidation of long-chain fatty acids) [Gatter 2014]
Localisation in Yarrowia lipolytica: membrane [Kemp 1990, Goswami 2013]; microsome [Kemp 1990, Goswami 2013]; glyoxysome [Goswami 2013]; mitochondrion [Goswami 2013]; peroxisome [Iwama 2015]
pH optimum in Yarrowia lipolytica: 9.3 [Il'chenko 1994]
pH range in Yarrowia lipolytica: 6-9.5 (high activity) [Goswami 2013]
Temperature optimum in Yarrowia lipolytica: 20-30 °C [Goswami 2013]
Temperature range in Yarrowia lipolytica: 45 °C (active up to) [Goswami 2013]
Storage in Yarrowia lipolytica: 0°C, in the dark stable [Kemp 1990]
Oxidation stability in Yarrowia lipolytica: oxygen together with light of 450 nm inactivates [Kemp 1990]
Purification in Yarrowia lipolytica: partial [Kemp 1990]
Names used in Yarrowia lipolytica: alcohol: O2 oxidoreductase [Goswami 2013]; FAO [Goswami 2013]; fatty alcohol oxidase [Goswami 2013, Gatter 2014, Iwama 2015]; LCAO [Goswami 2013]; long chain alcohol oxidase [Goswami 2013]; FAO1 [Gatter 2014]; Fao1p [Iwama 2015]; YALI0_B14014g [Iwama 2015]

Protein in [Candida] cloacae: studied in [Vanhanen 2000]; multiple isoforms [Cheng 2005]; two genes FAO1 and FAO2 [Goswami 2013]
Natural substrates and products in [Candida] cloacae: the enzyme is a c-type haemoprotein and plays an important role in long chain fatty acid metabolism [Cheng 2005]; long-chain alcohol + O2 -> long-chain aldehyde + H2O2 [Goswami 2013]
Substrates and products in [Candida] cloacae: dodecanol + O2 <=> dodecanal + H2O2 [Vanhanen 2000]; long-chain alcohol + O2 -> long-chain aldehyde + H2O2 (the enzyme oxidizes alcohol substrates with carbon chain length of usually above C6) [Goswami 2013]
Cofactors in [Candida] cloacae: flavin (enzyme-bound, dependent on) [Cheng 2005]; flavin (flavoenzyme) [Goswami 2013]
KM in [Candida] cloacae: 0.004 mM for Dodecanol [Vanhanen 2000]
Specific activity in [Candida] cloacae: 0.08 µmol/min/mg (dodecanol) [Vanhanen 2000]
Localisation in [Candida] cloacae: microsome [Vanhanen 2000, Goswami 2013]; membrane (bound) [Cheng 2005]; glyoxysome [Goswami 2013]; membrane [Goswami 2013]; mitochondrion [Goswami 2013]
Subunits in [Candida] cloacae: heterodimer [Goswami 2013]
Molecular weight in [Candida] cloacae: 73000 Da (SDS-PAGE) [Vanhanen 2000]; 77300 Da (calculated from amino acid sequence) [Vanhanen 2000]
pH optimum in [Candida] cloacae: 8.5-9 [Vanhanen 2000]
pH range in [Candida] cloacae: 6-9.5 (high activity) [Goswami 2013]
Temperature optimum in [Candida] cloacae: 20-30 °C [Goswami 2013]
Temperature range in [Candida] cloacae: 45 °C (active up to) [Goswami 2013]
Cloning in [Candida] cloacae: two genes FAO1 and FAO2, DNA and amino acid sequence determination and analysis, sequence comparison [Goswami 2013]
Purification in [Candida] cloacae: homogeneity [Vanhanen 2000]
Names used in [Candida] cloacae: FAO [Cheng 2005, Goswami 2013]; long-chain fatty alcohol oxidase [Cheng 2005]; alcohol: O2 oxidoreductase [Goswami 2013]; fatty alcohol oxidase [Goswami 2013]; LCAO [Goswami 2013]; long chain alcohol oxidase [Goswami 2013]

References:
[Moreau 1981] Moreau, R.A.; Huang, A.H.C. Enzymes of wax ester catabolism in jojoba (1981), Methods Enzymol., 71, 804-813.
[Banthorpe 1976] Banthorpe, D.V.; Cardemil, E.; Del Carmen Contraras, M. Purification and properties of alcohole oxidase from Tanacetum vulgare (1976), Phytochemistry, 15, 391-394.
[Moreau 1979] Moreau, R.A.; Huang, A.H.C. Oxidation of fatty alcohol in the cotyledons of jojoba seedlings (1979), Arch. Biochem. Biophys., 194, 422-430.
[Kemp 1988] Kemp, G.D.; Dickinson, F.M.; Ratledge, C. Inducible long chain alcohol oxidase from alkane-grown Candida tropicalis (1988), Appl. Microbiol. Biotechnol., 29, 370-374.
[Hommel 1990] Hommel, R.; Ratledge, C. Evidence frr two fatty alcohol oxidases in the biosurfactant-producing yeast Candida (Torulopsis) bombicola (1990), FEMS Microbiol. Lett., 70, 183-186.
[Kemp 1990] Kemp, G.D.; Dickinson, F.M.; Ratledge, C. Light sensitivity of the n-alkane-induced fatty alcohol oxidase from Candida tropicalis and Yarrowia lipolytica (1990), Appl. Microbiol. Biotechnol., 32, 461-464.
[Kemp 1991] Kemp, G.D.; Dickinson, F.M.; Ratledge, C. Activity and substrate specificity of the fatty alcohol oxidase of Candida tropicalis in organic solvents (1991), Appl. Microbiol. Biotechnol., 34, 441-445.
[Dickinson 1992] Dickinson, F.M.; Wadforth, C. Purification and some properties of alcohol oxidase from alkane-grown Candida tropicalis (1992), Biochem. J., 282, 325-331.
[Vanhanen 2000] Vanhanen, S.; West, M.; Kroon, J.T.M.; Lindner, N.; Casey, J.; Cheng, Q.; Elborough, K.M.; Slabas, A.R. A consensus sequence for long-chain fatty-acid alcohol oxidases from Candida identifies a family of genes involved in lipid.omega-oxidation in yeast with homologues in plants and bacteria (2000), J. Biol. Chem., 275, 4445-4452.
[Il'chenko 1994] Il'chenko, A.P.; Morgunov, I.G.; Honeck, H.; Mauersberger, S.; Vasilkova, N.N.; Muller, H.G. Purification and some properties of alcohol oxidase from the yeast Yarrowia lipolytica H-222 (1994), Biokhimiya, 59, 1312-1319.
[Cheng 2005] Cheng, Q.; Sanglard, D.; Vanhanen, S.; Liu, H.T.; Bombelli, P.; Smith, A.; Slabas, A.R. Candida yeast long chain fatty alcohol oxidase is a c-type haemoprotein and plays an important role in long chain fatty acid metabolism (2005), Biochim. Biophys. Acta, 1735, 192-203.
[Zhao 2008] Zhao, S.; Lin, Z.; Ma, W.; Luo, D.; Cheng, Q. Cloning and characterization of long-chain fatty alcohol oxidase LjFAO1 in lotus japonicus (2008), Biotechnol. Prog., 24, 773-779.
[Goswami 2013] Goswami, P.; Chinnadayyala, S.S.; Chakraborty, M.; Kumar, A.K.; Kakoti, A. An overview on alcohol oxidases and their potential applications (2013), Appl. Microbiol. Biotechnol., 97, 4259-4275.
[Takahashi 2016] Takahashi, F.; Igarashi, K.; Hagihara, H. Identification of the fatty alcohol oxidase FAO1 from Starmerella bombicola and improved novel glycolipids production in an FAO1 knockout mutant (2016), Appl. Microbiol. Biotechnol., 100, 9519-9528.
[Gatter 2014] Gatter, M.; Foerster, A.; Baer, K.; Winter, M.; Otto, C.; Petzsch, P.; Jezkova, M.; Bahr, K.; Pfeiffer, M.; Matthaeus, F.; Barth, G. A newly identified fatty alcohol oxidase gene is mainly responsible for the oxidation of long-chain omega-hydroxy fatty acids in Yarrowia lipolytica (2014), FEMS Yeast Res., 14, 858-872.
[Iwama 2015] Iwama, R.; Kobayashi, S.; Ohta, A.; Horiuchi, H.; Fukuda, R. Alcohol dehydrogenases and an alcohol oxidase involved in the assimilation of exogenous fatty alcohols in Yarrowia lipolytica (2015), FEMS Yeast Res., 15, fov014.
[Takahashi 2019] Takahashi, F.; Igarashi, K.; Takimura, Y.; Yamamoto, T. Elucidation of secondary alcohol metabolism in Starmerella bombicola and contribution of primary alcohol oxidase FAO1 (2019), FEMS Yeast Res., 19, foz012 .